Relations of Homo sapiens PURB in Comparative Toxicogenomics Database, through Pathway Commons
Gene-to-gene relations here were derived automatically, often by joining two papers through a shared chemical. They need not mean that one gene acts on the other.

PURB has its expression controlled by NOG [PMID 27188386].
PURB is affected by CD437 [PMID 12958071]; FR900359 [PMID 37730182]; N(alpha)-methyl-L-tryptophan [PMID 31054353]; Zinc deficiency [PMID 18593933]; atrazine [PMID 22378314]; benzene [PMID 15929907]; benzo[a]pyrene [PMID 26238291]; bisphenol A [PMID 31675489, 33376534, 34186270]; caffeine [PMID 35688186]; chloropicrin [PMID 26352163]; coumarin [PMID 35688186]; cyclosporin A [PMID 20106945]; disodium selenite [PMID 18175754]; dorsomorphin [PMID 27188386]; haloperidol [PMID 34122009]; leflunomide [PMID 28988120]; phenylmercury acetate [PMID 26272509, 27188386]; ribonucleotide; thimerosal [PMID 27188386]; torcetrapib [PMID 23228038]; urethane [PMID 28818685]; valproic acid [PMID 15901671, 23179753, 25979313, 29427782].